1-epi-Valienol 1-phosphate
KEGG compound C21209

Properties
  Formula: C7H13O8P
  Exact mass: 256.0348
  Mol weight: 256.15

Reactions
  1-epi-Valienol 1-phosphate + Nucleoside triphosphate <=> NDP-1-epi-valienol + Diphosphate (R11237, EC 2.7.7.91)
  1-epi-Valienol 7-phosphate <=> 1-epi-Valienol 1-phosphate (R11249)

Pathways
  Acarbose and validamycin biosynthesis (map00525)
  Biosynthesis of secondary metabolites (map01110)

Cross-references
  PubChem: 315431324
